MNXR158354: Palmitoyl Coenzyme A Hydrolase

Reaction: Cis,cis,cis-10,13,16-docosatrienoyl-CoA + H2O = (10Z,13Z,16Z)-docosatrienoate + H(+) + CoA
Mass and charge balanced.

The same reaction in each source database:
- BiGG HMR_0438 (Palmitoyl Coenzyme A Hydrolase): Coenzyme A + H+ + 10Z,13Z,16Z-Docosatriynoic Acid = H2O H2O + Cis,cis,cis-10,13,16-docosatrienoyl-CoA
